Farnesol
KEGG compound C01493

Reactions:
- Farnesol <=> Farnesal (R08145)

Classification:
- Phytochemical compounds > Terpenoids > Sesquiterpenoids (C15) > Farnesenes

Comment:
- Generic compound in reaction hierarchy
- 2-trans,6-trans-Farnesol
- 2-cis,6-trans-Farnesol

Cross-references:
- CAS: 4602-84-0
- PubChem: 4663
- KNApSAcK: C00003132
- NIKKAJI: J8.753J
